Organism: Rattus norvegicus
Source: iPTMnet
Note: the organism is that of the substrates

Substrates (phosphorylation sites) (37):
- Acly (ATP citrate lyase): S454 (UniProt); PMID 12107176
- Adcy6 (adenylate cyclase 6): S660 (UniProt); PMID 9391159
- Arpp19 (cAMP-regulated phosphoprotein 19): S104 (UniProt); PMID 11279279
- Atp1a1 (ATPase Na+/K+ transporting subunit alpha 1): S943 (UniProt); PMID 9435504
- Cacna1s (calcium voltage-gated channel subunit alpha1 S): S1575 (UniProt); S1617 (UniProt); PMID 22673903
- Clip1 (CAP-GLY domain containing linker protein 1): S311 (UniProt); PMID 20519438
- Csnk1d (casein kinase 1, delta): S370 (UniProt); PMID 17594292
- Cyp2b1 (cytochrome P450, family 2, subfamily b, polypeptide 1): S128 (UniProt); PMID 2583091
- Cyp2b2 (cytochrome P450, family 2, subfamily b, polypeptide 2): S128 (UniProt); PMID 2583091
- Dcx (doublecortin): S115 (UniProt); S47 (UniProt); PMID 14741102
- Dnm1l (dynamin 1-like): S656 (UniProt); PMID 28463107
- Eef2k (eukaryotic elongation factor-2 kinase): S499 (UniProt); PMID 11171059
- Ensa (endosulfine alpha): S109 (UniProt); PMID 11279279
- Fxyd1 (FXYD domain-containing ion transport regulator 1): S83 (UniProt); S88 (UniProt); PMID 19339511
- Glra3 (glycine receptor, alpha 3): S379 (UniProt); PMID 15131310
- Gria1 (glutamate ionotropic receptor AMPA type subunit 1): S849 (UniProt); S863 (UniProt); PMID 7877986, 18031684
- Grk1 (G protein-coupled receptor kinase 1): S21 (UniProt); PMID 21504899
- Hnf4a (hepatocyte nuclear factor 4, alpha): S142 (UniProt); S143 (UniProt); PMID 9234678
- Kcna1 (potassium voltage-gated channel subfamily A member 1): S446 (UniProt); PMID 8038169
- Lipe (lipase E, hormone sensitive type): S863 (UniProt); S959 (UniProt); S960 (UniProt); PMID 9417067
- Nr4a1 (nuclear receptor subfamily 4, group A, member 1): S340 (UniProt); S350 (UniProt); PMID 8227042
- Pah (phenylalanine hydroxylase): S16 (UniProt); PMID 22673903
- Pawr (pro-apoptotic WT1 regulator): T155 (UniProt); PMID 15657440
- Pfkfb1 (6-phosphofructo-2-kinase/fructose-2,6-biphosphatase 1): S33 (UniProt); PMID 7549867
- Ppp1r10 (protein phosphatase 1, regulatory subunit 10): T398 (UniProt); PMID 12574161
- Ppp1r9a (protein phosphatase 1, regulatory subunit 9A): S461 (UniProt); PMID 10504266
- Ppp1r9b (protein phosphatase 1, regulatory subunit 9B): S177 (UniProt); S94 (UniProt); PMID 12417592
- Ptprn2 (protein tyrosine phosphatase, receptor type N2): S681 (UniProt); T700 (UniProt); PMID 11353772
- Ryr2 (ryanodine receptor 2): S2798 (UniProt); PMID 18755143
- Snap25 (synaptosome associated protein 25): T138 (UniProt); PMID 12459461
- Stxbp5 (syntaxin binding protein 5): S724 (UniProt); PMID 16186257
- Syn1 (synapsin I): S9 (UniProt); PMID 10571231
- Syn2 (synapsin II): S10 (UniProt); PMID 10571231
- Syt12 (synaptotagmin 12): S97 (UniProt); PMID 17190793
- Th (tyrosine hydroxylase): S40 (UniProt); PMID 11502746
- Tnp2 (transition protein 2): S109 (UniProt); T101 (UniProt); PMID 11772016
- Trpv1 (transient receptor potential cation channel, subfamily V, member 1): S116 (UniProt); S774 (UniProt); S820 (UniProt); T144 (UniProt); T370 (UniProt); PMID 12194871

Enzyme: PKA
